XszenFHal, Flavid-dependent halogenase (MITE MITE0000334; uniprot W1J423, genpept CDL84606.1)

Cofactors: FAD, NAD
Tryptophan 5-halogenase from Xenorhabdus szentirmaii.

Reaction 1: halogenation. Regiospecific 5-halogenation of L-tryptophan
  N[C@@H](Cc1c[nH]c2ccccc12)C(=O)O => N[C@@H](Cc1c[nH]c2ccc(Cl)cc12)C(=O)O (Chlorination of L‑tryptophan catalyzed by XszenFHal)
  reaction SMARTS: [#6:1]1:[#6:13]:[#6:4]2:[#6:7](-[#6:8]-[#6@:9](/[#7:11])-[#6:10](=[#8:15])-[#8:14]):[#6:5]:[#7:6]:[#6:3]:2:[#6:12]:[#6:2]:1>>[#6:1]1(-[Cl]):[#6:13]:[#6:4]2:[#6:7](-[#6:8]-[#6@:9](/[#7:11])-[#6:10](-[#8:14])=[#8:15]):[#6:5]:[#7:6]:[#6:3]:2:[#6:12]:[#6:2]:1
  evidence: Heterologous expression, In vitro assay; doi:10.1186/s13568-019-0898-y

References: doi:10.1186/s13568-019-0898-y